3,3',4,5'-tetrahydroxystilbene
Rattus norvegicus, Comparative Toxicogenomics Database, MeSH C041525

3,3',4,5'-tetrahydroxystilbene results in increased expression of mRNA:
- Gclc, Nqo1 (PMID 31496657)
- Hmox1, Nfe2l2 (PMID 31323227)

Interactions in context:
- 3,3',4,5'-tetrahydroxystilbene inhibits the reaction [Glucose results in increased expression of BAX protein] (PMID 31323227)
- 3,3',4,5'-tetrahydroxystilbene inhibits the reaction [Streptozocin results in increased expression of BAX protein] (PMID 31323227)
- 3,3',4,5'-tetrahydroxystilbene inhibits the reaction [Glucose results in decreased expression of BCL2 protein] (PMID 31323227)
- 3,3',4,5'-tetrahydroxystilbene inhibits the reaction [Streptozocin results in decreased expression of BCL2 protein] (PMID 31323227)
- 3,3',4,5'-tetrahydroxystilbene inhibits the reaction [Streptozocin results in increased expression of CASP3 protein] (PMID 31323227)
- 3,3',4,5'-tetrahydroxystilbene inhibits the reaction [Cadmium Chloride results in decreased expression of CYP11A1 mRNA] (PMID 31496657)
- 3,3',4,5'-tetrahydroxystilbene inhibits the reaction [Cadmium Chloride results in decreased expression of CYP11A1 protein] (PMID 31496657)
- 3,3',4,5'-tetrahydroxystilbene inhibits the reaction [Cadmium Chloride results in decreased expression of GCLC mRNA] (PMID 31496657)
- 3,3',4,5'-tetrahydroxystilbene inhibits the reaction [Cadmium Chloride results in decreased expression of GCLC protein] (PMID 31496657)
- 3,3',4,5'-tetrahydroxystilbene inhibits the reaction [Cadmium Chloride results in decreased expression of HMOX1 mRNA] (PMID 31496657)
- 3,3',4,5'-tetrahydroxystilbene inhibits the reaction [Cadmium Chloride results in decreased expression of HMOX1 protein] (PMID 31496657)
- 3,3',4,5'-tetrahydroxystilbene inhibits the reaction [Cadmium Chloride results in decreased expression of and results in decreased activity of HSD3B1 protein] (PMID 31496657)
- 3,3',4,5'-tetrahydroxystilbene inhibits the reaction [Glucose results in increased expression of IL6 mRNA] (PMID 31323227)
- 3,3',4,5'-tetrahydroxystilbene inhibits the reaction [Streptozocin results in increased expression of IL6 mRNA] (PMID 31323227)
- 3,3',4,5'-tetrahydroxystilbene inhibits the reaction [Cadmium Chloride results in increased expression of KEAP1 mRNA] (PMID 31496657)
- 3,3',4,5'-tetrahydroxystilbene inhibits the reaction [Cadmium Chloride results in increased expression of KEAP1 protein] (PMID 31496657)
- 3,3',4,5'-tetrahydroxystilbene inhibits the reaction [Cadmium Chloride affects the expression of and affects the localization of NFE2L2 protein] (PMID 31496657)
- 3,3',4,5'-tetrahydroxystilbene inhibits the reaction [Cadmium Chloride results in decreased expression of NFE2L2 mRNA] (PMID 31496657)
- 3,3',4,5'-tetrahydroxystilbene inhibits the reaction [Glucose results in decreased expression of NFKBIA protein] (PMID 31323227)
- 3,3',4,5'-tetrahydroxystilbene inhibits the reaction [Cadmium Chloride results in decreased expression of NQO1 mRNA] (PMID 31496657)
- 3,3',4,5'-tetrahydroxystilbene inhibits the reaction [Cadmium Chloride results in decreased expression of NQO1 protein] (PMID 31496657)
- 3,3',4,5'-tetrahydroxystilbene inhibits the reaction [Glucose results in increased expression of and affects the localization of RELA protein] (PMID 31323227)
- 3,3',4,5'-tetrahydroxystilbene inhibits the reaction [Streptozocin results in increased expression of RELA mRNA] (PMID 31323227)
- 3,3',4,5'-tetrahydroxystilbene inhibits the reaction [Cadmium Chloride results in decreased expression of SF1 mRNA] (PMID 31496657)
- 3,3',4,5'-tetrahydroxystilbene inhibits the reaction [Cadmium Chloride results in decreased expression of STAR mRNA] (PMID 31496657)
- 3,3',4,5'-tetrahydroxystilbene inhibits the reaction [Cadmium Chloride results in decreased expression of STAR protein] (PMID 31496657)
- 3,3',4,5'-tetrahydroxystilbene inhibits the reaction [Streptozocin results in increased expression of TGFB1 protein] (PMID 31323227)
- 3,3',4,5'-tetrahydroxystilbene inhibits the reaction [Glucose results in increased expression of TNF mRNA] (PMID 31323227)
- 3,3',4,5'-tetrahydroxystilbene inhibits the reaction [Streptozocin results in increased expression of TNF mRNA] (PMID 31323227)

Effects on cell and tissue processes:
- 3,3',4,5'-tetrahydroxystilbene inhibits the reaction [Cadmium Chloride results in increased antioxidant activity], in Testis (PMID 31496657)
- 3,3',4,5'-tetrahydroxystilbene inhibits the reaction [Cadmium Chloride results in decreased estradiol 17-beta-dehydrogenase activity], in Testis (PMID 31496657)
- [[Aluminum Chloride co-treated with Galactose] affects lipid metabolic process] which results in decreased abundance of 3,3',4,5'-tetrahydroxystilbene, in Hippocampus (PMID 36683009)
- 3,3',4,5'-tetrahydroxystilbene inhibits the reaction [Streptozocin results in increased lipid oxidation], in Serum (PMID 31323227)
- 3,3',4,5'-tetrahydroxystilbene inhibits the reaction [Streptozocin results in increased lipid oxidation], in Heart (PMID 31323227)
- 3,3',4,5'-tetrahydroxystilbene inhibits the reaction [[Streptozocin results in increased lipid oxidation] which results in increased abundance of Malondialdehyde], in Serum (PMID 31323227)
- 3,3',4,5'-tetrahydroxystilbene inhibits the reaction [[Streptozocin results in increased lipid oxidation] which results in increased abundance of Malondialdehyde], in Heart (PMID 31323227)
- 3,3',4,5'-tetrahydroxystilbene inhibits the reaction [Cadmium Chloride results in increased negative regulation of catalase activity], in Testis (PMID 31496657)
- 3,3',4,5'-tetrahydroxystilbene inhibits the reaction [Cadmium Chloride results in increased negative regulation of follicle-stimulating hormone secretion], in Blood, Serum (PMID 31496657)
- 3,3',4,5'-tetrahydroxystilbene inhibits the reaction [Cadmium Chloride results in increased negative regulation of glutathione peroxidase activity], in Testis (PMID 31496657)
- 3,3',4,5'-tetrahydroxystilbene inhibits the reaction [Cadmium Chloride results in increased negative regulation of luteinizing hormone secretion], in Blood, Serum (PMID 31496657)
- 3,3',4,5'-tetrahydroxystilbene inhibits the reaction [Cadmium Chloride results in increased negative regulation of steroid biosynthetic process], in Blood, Serum (PMID 31496657)
- 3,3',4,5'-tetrahydroxystilbene inhibits the reaction [Cadmium Chloride results in increased negative regulation of superoxide dismutase activity], in Testis (PMID 31496657)
- 3,3',4,5'-tetrahydroxystilbene inhibits the reaction [Streptozocin results in increased negative regulation of superoxide dismutase activity], in Serum (PMID 31323227)
- 3,3',4,5'-tetrahydroxystilbene inhibits the reaction [Streptozocin results in increased negative regulation of superoxide dismutase activity], in Heart (PMID 31323227)
- 3,3',4,5'-tetrahydroxystilbene inhibits the reaction [Cadmium Chloride results in increased negative regulation of testosterone secretion], in Blood, Serum (PMID 31496657)
- 3,3',4,5'-tetrahydroxystilbene inhibits the reaction [Streptozocin results in increased positive regulation of apoptotic DNA fragmentation], in Heart (PMID 31323227)
- 3,3',4,5'-tetrahydroxystilbene inhibits the reaction [[Tetradecanoylphorbol Acetate co-treated with Calcimycin] affects positive regulation of histamine secretion by mast cell], in Mast Cells, Cell Line (PMID 23426871)
- 3,3',4,5'-tetrahydroxystilbene affects vasodilation, in Aorta, Thoracic (PMID 22982565)
